Caption: MC-RR exposure caused aberrant expression of dre-miR-126 and dre-miR-31. Downregulation of dre-miR-126 can resulted in the upregulation of PI3KR2 and SPRED1, two negative regulators of the VEGF signaling pathway, upregulation of dre-miR-31 can lead to reduced venous sprouting. Dre-miR-126 and dre-miR-31 pathways may together cause significantly decreased number of complete ISVs in zebrafish embryos. In this model, continuous lines show steps confirmed in this study or elsewhere; the dashed lines represent processes that have not been proved by direct evidence.
Paper: Analysis of MicroRNA Expression in Embryonic Developmental Toxicity Induced by MC-RR. Yanyan Zhao, et al. PLoS One. 2011;6(7):e22676. PMC3146480, F7
Pathway figure: Analysis of MicroRNA Expression in Embryonic Developmental Toxicity Induced by MC-RR
